# Amiselimod (USAN/INN)
KEGG drug D10905

## Properties
- Formula: C19H30F3NO3
- Exact mass: 377.2178
- Mol weight: 377.44

## Efficacy
- Immunosuppressant, Sphingosine-1-phosphate receptor antagonist

## Pathways of the targets
- Sphingolipid signaling pathway (hsa04071)
- Neuroactive ligand-receptor interaction (hsa04080)

## Classification
- Target-based classification of drugs > G Protein-coupled receptors > Rhodopsin family > Sphingolipid > S1PR

## Comment
- Treatment of multiple sclerosis (MS) and other inflammatory or autoimmune diseases including psoriasis (PS) and inflammatory bowel disease (IBD).
- Chemical structure group: DG02399

## Cross-references
- CAS: 942399-20-4
- PubChem: 340650308
